# Catecholamine cardiotonic
KEGG drug group DG01699

## Class
Cardiovascular agent
DG01703  Cardiotonic

## Members
Isoprenaline
D08090  Isoprenaline (INN)
D01390  Isoproterenol hydrochloride (USP); dl-Isoprenaline hydrochloride (JAN)  <JP/US>
D02066  Isoproterenol sulfate (USP); Isoprenaline sulfate (JAN)
D02150  l-Isoprenaline hydrochloride (JP19)  <JP>
Norepinephrine
D00076  Noradrenaline (JP19); Norepinephrine (INN)  <JP>
D05206  Norepinephrine bitartrate (USP)  <US>
D08284  Norepinephrine hydrochoride
D09794  Norepinephrine hydrochloride (JAN)
Dopamine
D07870  Dopamine (INN)
D00633  Dopamine hydrochloride (JP19/USP)  <JP/US>
Dobutamine
D03879  Dobutamine (USAN/INN)
D00632  Dobutamine hydrochloride (JP19/USP)  <JP/US>
D03880  Dobutamine lactobionate (USAN)
D03881  Dobutamine tartrate (USAN)
D07149  Dimetofrine (INN)
Dopexamine
D03891  Dopexamine (USAN/INN)
D03892  Dopexamine hydrochloride (USAN)
Ibopamine
D04488  Ibopamine (USAN/INN)
D08057  Ibopamine hydrochloride
Octopamine
C04227  Octopamine
D00178  Octopamine hydrochloride (JAN)
D02976  Arbutamine hydrochloride (USAN)
D07155  Theodrenaline (INN)
Epinephrine
D00095  Epinephrine (USP/INN); Adrenaline (JP19)  <JP/US>
D00996  Epinephrine hydrochloride (JAN)
D02149  Epinephrine bitartrate (USP); Adrenaline bitartrate (JAN)  <US>
D01903  Docarpamine (JAN/INN)  <JP>
D02614  Denopamine (JAN/INN)  <JP>
D03195  Butopamine (USAN/INN)
D04708  Levdobutamine lactobionate (USAN)
